Function of YTHDF1/2/3 on mRNA m6A modification after stroke
The spatiotemporal dynamic evolution of post-stroke neuroinflammation: energy metabolism mechanisms of acute response and chronic progression. Yating Du, et al. Front Pharmacol. 2026 Feb 24;17(NA). PMC12971687, F4

The function of YTHDF1/2/3 on mRNA m6A modification after stroke. PIAS1 is SUMO-modified and then inhibits YTHDF1/2/3 expression. YTHDF1/2/3 is also regulated by METTL3, which mediates RNA m6A modification. After RNA m6A modification, TNF-α is secreted and stimulates the cGAS-STING signaling pathway, which results in NF-κB protein activation. Additionally, YTHDF1/2/3 promote the upregulation of NLRP1 protein expression and the downregulation of KLF4 protein

Automatic matches of the figure's words to Homo sapiens gene names (unchecked): PIAS1, YTHDF1, KLF4, TNFAIP3, NLRP1
